MNXR203657: reaction in the MetaNetX namespace

Reaction: reduced [NADPH--hemoprotein reductase] (MNXM1090405) + (2E)-geranylhydroquinone (MNXM3603) + O2 (MNXM735438) = oxidized [NADPH--hemoprotein reductase] (MNXM1090406) + isoalliodorol (MNXM1412270) + H2O (WATER)
Not balanced or not checked.

The same reaction in each source database:
- Rhea 82875: (2E)-geranylhydroquinone + reduced [NADPH--hemoprotein reductase] + O2 = isoalliodorol + oxidized [NADPH--hemoprotein reductase] + H2O + H(+)
